# Feruloyl-CoA 6-hydroxylase (Feruloyl CoA ortho-hydroxylase 2, F6'H2, UniProt Q9C899)

Organism: Arabidopsis thaliana
Cofactors: Ascorbic acid, Fe2+
EC: 1.14.11.61

## Reactions catalysed
Feruloyl-CoA + Oxoglutaric acid + Oxygen => 6-Hydroxyferuloyl-CoA + Succinic acid + Carbon dioxide

## Function
2-oxoglutarate (OG)- and Fe(II)-dependent dioxygenase (2OGD)involved in scopoletin biosynthesis. Converts feruloyl CoA into 6'-hydroxyferuloyl CoA but has no activity with ferulic acid, feruloylquinic acid, caffeic acid, caffeoyl CoA, p-coumaric acid, cinnamic acid, cinnamoyl CoA or benzoyl CoA.